02_23_26 CPC_metacentric_relaxed_MCF10A_chr19_PMP1 (Virtual Cell model, repository smgroves/VCell_Analysis)

cloned from '02_23_26 CPC_metacentric_relaxed_MCF10A_chr19_PMP1' owned by user aca9pw
cloned from '01_06_26 CPC_metacentric_relaxed_MCF10A_chr19_PMP1_CPCactive_newKcat' owned by user smgroves
cloned from '01_03_26 CPC_metacentric_relaxed_MCF10A_chr19_PMP1_CPCactive' owned by user aca9pw
cloned from '06_21_25 CPC_metacentric_relaxed_model' owned by user 234.rosee
cloned from '02_24_25 CPC_metacentric_relaxed_model' owned by user aca9pw
cloned from '10_16_23_CPC_relaxed_RefModel_128x64' owned by user smgroves
cloned from '08_21_23_CPC_relaxed_RefModel_Mps1_phos_Plk1a transactiv' owned by user aca9pw
cloned from 'sam_07_31_23_CPC_model_relaxed_IX_hdiffusion_LineGeometry_.01um' owned by user sampresman
cloned from '07_31_23_CPC_model_relaxed_IX_hdiffusion_LineGeometry_.02um_dslow' owned by user aca9pw
cloned from 'sam_07_17_23_CPC_model_relaxed_IX_hdiffusion_LineGeometry_.02um' owned by user sampresman
cloned from '06_14_23_CPC_model_relaxed_IX_kpps' owned by user aca9pw

Compartments: chr; void

Species
- HASPINi [chr]: initial (HASPIN_ic * ((x >= L_has_x3) && (x <= R_has_x4)))
- HASPINa [chr]: initial 0
- PLK1a [chr]: initial (PLK1_ic * PLK1a_frac)
- H3 [chr]: initial ((Histone_ic * ((y < kin_y1) || (y > kin_y2))) + ((Histone_ic * Histone_densadj) * ((y >= kin_y1) && (y <= kin_y2))))
- pH3 [chr]: initial 0
- pKNL1 [chr]: initial 0
- BUB1a_pKNL1 [chr]: initial 0
- BUB1a [chr]: initial BUB1_ic
- H2A [chr]: initial ((Histone_ic * Havail_arms * ((y < kin_y1) || (y > kin_y2))) + ((Histone_ic * Histone_densadj * Havail_cent) * ((y >= kin_y1) && (y <= kin_y2))))
- pH2A [chr]: initial 0
- BUB1a_his [chr]: initial 0
- SGO1 [chr]: initial SGO1_ic
- pH2A_SGO1 [chr]: initial 0
- CPCi [chr]: initial (CPCi_ic * CPCi_init_perc)
- pH3_CPCi [chr]: initial 0
- pH2A_SGO1_CPCi [chr]: initial 0
- CPCa [chr]: initial (CPCi_ic * (1.0 - CPCi_init_perc))
- pH3_CPCa [chr]: initial 0
- pH2A_SGO1_CPCa [chr]: initial 0
- PLK1i [chr]: initial (PLK1_ic * PLK1i_frac)
- TTKi [chr]: initial (TTK_ic * TTKi_frac)
- pTTKi [chr]: initial 0
- TTKa [chr]: initial (TTK_ic * TTKa_frac)
- pTTKa [chr]: initial 0
- NDC80 [chr]: initial (NDC80_ic * Ndc80_availability * (((x >= R_kin_x1) && (x <= R_kin_x2) && (y >= kin_y1) && (y <= kin_y2)) || ((x >= L_kin_x1) && (x <= L_kin_x2) && (y >= kin_y1) && (y <= kin_y2))))
- pNDC80 [chr]: initial 0
- NDC80_TTKi [chr]: initial 0
- NDC80_pTTKi [chr]: initial 0
- pNDC80_TTKi [chr]: initial 0
- pNDC80_pTTKi [chr]: initial 0
- NDC80_TTKa [chr]: initial 0
- NDC80_pTTKa [chr]: initial 0
- pNDC80_TTKa [chr]: initial 0
- pNDC80_pTTKa [chr]: initial 0
- KNL1 [chr]: initial (KNL1_ic * (((x >= R_kin_x1) && (x <= R_kin_x2) && (y >= kin_y1) && (y <= kin_y2)) || ((x >= L_kin_x1) && (x <= L_kin_x2) && (y >= kin_y1) && (y <= kin_y2))))
- SGO1_CPCi [chr]: initial 0
- SGO1_CPCa [chr]: initial 0
- H3_CPCi [chr]: initial 0
- H3_CPCa [chr]: initial 0
- I [chr]: initial ((Histone_ic * I_arms * ((y < kin_y1) || (y > kin_y2))) + ((Histone_ic * I_cent) * ((y >= kin_y1) && (y <= kin_y2))))
- H3S10rep [chr]: initial Histone_ic
- pH3S10rep [chr]: initial 0
- NDC80rep [chr]: initial (NDC80_ic * (((x >= R_kin_x1) && (x <= R_kin_x2) && (y >= kin_y1) && (y <= kin_y2)) || ((x >= L_kin_x1) && (x <= L_kin_x2) && (y >= kin_y1) && (y <= kin_y2))))
- pNDC80rep [chr]: initial 0

Reactions
1. HASPIN_activation_PLK1a: HASPINi [chr] => HASPINa [chr]
   modifier: PLK1a [chr]
   rate = ((Vmax * HASPINi) / (Km + HASPINi))
   with Km = KmPLK1 uM, Vmax = (kcatPLK1 * PLK1a) uM.s-1
   in chr
2. HASPIN_deactivation: HASPINa [chr] => HASPINi [chr]
   rate = ((Kf * HASPINa) - (Kr * HASPINi))
   with Kf = kpp s-1, Kr = 0 s-1
   in chr
3. H3_phos_HASPINa: H3 [chr] <=> pH3 [chr]
   modifier: HASPINa [chr]
   rate = ((Vmax * H3) / (Km + H3))
   with Km = 2.391 uM, Vmax = (kcat * HASPINa) uM.s-1, kcat = kcatH3 s-1
   in chr
4. pH3_dephos: pH3 [chr] => H3 [chr]
   rate = ((Kf * pH3) - (Kr * H3))
   with Kf = kpp s-1, Kr = 0 s-1
   in chr
5. pKNL1_BUB1a_binding: pKNL1 [chr] + BUB1a [chr] => BUB1a_pKNL1 [chr]
   rate = (((Kf * pKNL1) * BUB1a) - (Kr * BUB1a_pKNL1))
   with Kf = kbind s-1.uM-1, Kr = 0 s-1
   in chr
6. H2A_phos_BUB1a_BUB1a:his_BUB1a:pKNL1: H2A [chr] <=> pH2A [chr]
   modifiers: I [chr], BUB1a [chr], BUB1a_his [chr], BUB1a_pKNL1 [chr]
   rate = ((Vmax * H2A) / (Km + H2A))
   with Km = (Km_app * (1.0 + (I / ki))) uM, Vmax = (kcat * (BUB1a + BUB1a_his + BUB1a_pKNL1)) uM.s-1, kcat = kcatH2A s-1
   in chr
7. pH2A_dephos: pH2A [chr] => H2A [chr]
   rate = ((Kf * pH2A) - (Kr * H2A))
   with Kf = kpp s-1, Kr = 0 s-1
   in chr
8. BUB1a:pKNL1_unbinding: BUB1a_pKNL1 [chr] => BUB1a_his [chr] + pKNL1 [chr]
   rate = ((Kf * BUB1a_pKNL1) - ((Kr * BUB1a_his) * pKNL1))
   with Kf = (kbind * Kd) s-1, Kr = 0 s-1.uM-1, Kd = 34.8 uM
   in chr
9. BUB1a:his_release: BUB1a_his [chr] => BUB1a [chr]
   rate = ((Kf * BUB1a_his) - (Kr * BUB1a))
   with Kf = (kbind * Kd) s-1, Kr = 0 s-1, Kd = 1 uM
   in chr
10. pH2A_SGO1_binding: pH2A [chr] + SGO1 [chr] <=> pH2A_SGO1 [chr]
   rate = (((Kf * pH2A) * SGO1) - (Kr * pH2A_SGO1))
   with Kf = kbind s-1.uM-1, Kr = (Kf * KdpH2ASgo1) s-1
   in chr
11. pH3_CPCi_binding: CPCi [chr] + pH3 [chr] <=> pH3_CPCi [chr]
   rate = (((Kf * CPCi) * pH3) - (Kr * pH3_CPCi))
   with Kf = kbind s-1.uM-1, Kr = (Kf * KdpH3) s-1
   in chr
12. pH2A:SGO1_CPCi_binding: pH2A_SGO1 [chr] + CPCi [chr] <=> pH2A_SGO1_CPCi [chr]
   rate = (((Kf * pH2A_SGO1) * CPCi) - (Kr * pH2A_SGO1_CPCi))
   with Kf = kbind s-1.uM-1, Kr = (Kf * KdSgo1) s-1
   in chr
13. CPC_cis_activation: CPCi [chr] <=> CPCa [chr]
   rate = ((Kf * CPCi) - (Kr * CPCa))
   with Kf = kcisCPC s-1, Kr = kppCPC s-1
   in chr
14. pH3:CPC_cis_activation: pH3_CPCi [chr] <=> pH3_CPCa [chr]
   rate = ((Kf * pH3_CPCi) - (Kr * pH3_CPCa))
   with Kf = kcisCPC s-1, Kr = kppCPC s-1
   in chr
15. pH2A:SGO1:CPC_cis_activation: pH2A_SGO1_CPCi [chr] <=> pH2A_SGO1_CPCa [chr]
   rate = ((Kf * pH2A_SGO1_CPCi) - (Kr * pH2A_SGO1_CPCa))
   with Kf = kcisCPC s-1, Kr = kppCPC s-1
   in chr
16. CPC_trans_activation_panCPCa: CPCi [chr] <=> CPCa [chr]
   modifiers: H3_CPCa [chr], pH3_CPCa [chr], SGO1_CPCa [chr], pH2A_SGO1_CPCa [chr]
   rate = ((Vmax * CPCi) / (Km + CPCi))
   with Km = KmCPC uM, Vmax = (kcatCPC * (CPCa + H3_CPCa + pH3_CPCa + SGO1_CPCa + pH2A_SGO1_CPCa)) uM.s-1
   in chr
17. pH3:CPC_trans_activation_panCPCa: pH3_CPCi [chr] <=> pH3_CPCa [chr]
   modifiers: CPCa [chr], H3_CPCa [chr], SGO1_CPCa [chr], pH2A_SGO1_CPCa [chr]
   rate = ((Vmax * pH3_CPCi) / (Km + pH3_CPCi))
   with Km = KmCPC uM, Vmax = (kcatCPC * (CPCa + H3_CPCa + pH3_CPCa + SGO1_CPCa + pH2A_SGO1_CPCa)) uM.s-1
   in chr
18. pH2A:SGO1:CPC_trans_activation_panCPCa: pH2A_SGO1_CPCi [chr] <=> pH2A_SGO1_CPCa [chr]
   modifiers: CPCa [chr], H3_CPCa [chr], pH3_CPCa [chr], SGO1_CPCa [chr]
   rate = ((Vmax * pH2A_SGO1_CPCi) / (Km + pH2A_SGO1_CPCi))
   with Km = KmCPC uM, Vmax = (kcatCPC * (CPCa + H3_CPCa + pH3_CPCa + SGO1_CPCa + pH2A_SGO1_CPCa)) uM.s-1
   in chr
19. pH3_CPCa_binding: pH3 [chr] + CPCa [chr] <=> pH3_CPCa [chr]
   rate = (((Kf * pH3) * CPCa) - (Kr * pH3_CPCa))
   with Kf = kbind s-1.uM-1, Kr = (Kf * KdpH3) s-1
   in chr
20. pH2A:SGO1_CPCa_binding: pH2A_SGO1 [chr] + CPCa [chr] <=> pH2A_SGO1_CPCa [chr]
   rate = (((Kf * pH2A_SGO1) * CPCa) - (Kr * pH2A_SGO1_CPCa))
   with Kf = kbind s-1.uM-1, Kr = (Kf * KdSgo1) s-1
   in chr
21. PLK1_activation_panCPCa: PLK1i [chr] <=> PLK1a [chr]
   modifiers: CPCa [chr], H3_CPCa [chr], pH3_CPCa [chr], SGO1_CPCa [chr], pH2A_SGO1_CPCa [chr]
   rate = ((Vmax * PLK1i) / (Km + PLK1i))
   with Km = KmCPCsub uM, Vmax = (kcatCPCsub * (CPCa + H3_CPCa + pH3_CPCa + SGO1_CPCa + pH2A_SGO1_CPCa)) uM.s-1
   in chr
22. PLK1_deactivation: PLK1a [chr] => PLK1i [chr]
   rate = ((Kf * PLK1a) - (Kr * PLK1i))
   with Kf = kpp s-1, Kr = 0 s-1
   in chr
23. TTKi_phos_panCPCa: TTKi [chr] <=> pTTKi [chr]
   modifiers: CPCa [chr], H3_CPCa [chr], pH3_CPCa [chr], SGO1_CPCa [chr], pH2A_SGO1_CPCa [chr]
   rate = ((Vmax * TTKi) / (Km + TTKi))
   with Km = KmCPCsub uM, Vmax = (kcatCPCsub * (CPCa + H3_CPCa + pH3_CPCa + SGO1_CPCa + pH2A_SGO1_CPCa)) uM.s-1
   in chr
24. pTTKi_dephos: pTTKi [chr] => TTKi [chr]
   rate = ((Kf * pTTKi) - (Kr * TTKi))
   with Kf = kpp s-1, Kr = 0 s-1
   in chr
25. TTKa_phos_panCPCa: TTKa [chr] <=> pTTKa [chr]
   modifiers: CPCa [chr], H3_CPCa [chr], pH3_CPCa [chr], SGO1_CPCa [chr], pH2A_SGO1_CPCa [chr]
   rate = ((Vmax * TTKa) / (Km + TTKa))
   with Km = KmCPCsub uM, Vmax = (kcatCPCsub * (CPCa + H3_CPCa + pH3_CPCa + SGO1_CPCa + pH2A_SGO1_CPCa)) uM.s-1
   in chr
26. pTTKa_dephos: pTTKa [chr] => TTKa [chr]
   rate = ((Kf * pTTKa) - (Kr * TTKa))
   with Kf = kpp s-1, Kr = 0 s-1
   in chr
27. NDC80_phos_panCPCa: NDC80 [chr] <=> pNDC80 [chr]
   modifiers: CPCa [chr], H3_CPCa [chr], pH3_CPCa [chr], SGO1_CPCa [chr], pH2A_SGO1_CPCa [chr]
   rate = ((Vmax * NDC80) / (Km + NDC80))
   with Km = KmCPCsub uM, Vmax = (kcatCPCsub * (CPCa + H3_CPCa + pH3_CPCa + SGO1_CPCa + pH2A_SGO1_CPCa)) uM.s-1
   in chr
28. pNDC80_dephos: pNDC80 [chr] => NDC80 [chr]
   rate = ((Kf * pNDC80) - (Kr * NDC80))
   with Kf = kppKT s-1, Kr = 0 s-1
   in chr
29. NDC80_TTKi_binding: NDC80 [chr] + TTKi [chr] <=> NDC80_TTKi [chr]
   rate = (((Kf * NDC80) * TTKi) - (Kr * NDC80_TTKi))
   with Kf = kbind s-1.uM-1, Kr = (Kf * KdpNDC80TTK * phiNdc80) s-1
   in chr
30. NDC80_pTTKi_binding: pTTKi [chr] + NDC80 [chr] <=> NDC80_pTTKi [chr]
   rate = (((Kf * pTTKi) * NDC80) - (Kr * NDC80_pTTKi))
   with Kf = kbind s-1.uM-1, Kr = (Kf * KdpNDC80pTTK * phiNdc80) s-1
   in chr
31. pNDC80_TTKi_binding: pNDC80 [chr] + TTKi [chr] <=> pNDC80_TTKi [chr]
   rate = (((Kf * pNDC80) * TTKi) - (Kr * pNDC80_TTKi))
   with Kf = kbind s-1.uM-1, Kr = (Kf * KdpNDC80TTK) s-1
   in chr
32. pNDC80_pTTKi_binding: pTTKi [chr] + pNDC80 [chr] <=> pNDC80_pTTKi [chr]
   rate = (((Kf * pTTKi) * pNDC80) - (Kr * pNDC80_pTTKi))
   with Kf = kbind s-1.uM-1, Kr = (Kf * KdpNDC80pTTK) s-1
   in chr
33. NDC80_TTKa_binding: NDC80 [chr] + TTKa [chr] <=> NDC80_TTKa [chr]
   rate = (((Kf * NDC80) * TTKa) - (Kr * NDC80_TTKa))
   with Kf = kbind s-1.uM-1, Kr = (Kf * KdpNDC80TTK * phiNdc80) s-1
   in chr
34. NDC80_pTTKa_binding: pTTKa [chr] + NDC80 [chr] <=> NDC80_pTTKa [chr]
   rate = (((Kf * pTTKa) * NDC80) - (Kr * NDC80_pTTKa))
   with Kf = kbind s-1.uM-1, Kr = (Kf * KdpNDC80pTTK * phiNdc80) s-1
   in chr
35. pNDC80_TTKa_binding: TTKa [chr] + pNDC80 [chr] <=> pNDC80_TTKa [chr]
   rate = (((Kf * TTKa) * pNDC80) - (Kr * pNDC80_TTKa))
   with Kf = kbind s-1.uM-1, Kr = (Kf * KdpNDC80TTK) s-1
   in chr
36. pNDC80_pTTKa_binding: pNDC80 [chr] + pTTKa [chr] <=> pNDC80_pTTKa [chr]
   rate = (((Kf * pNDC80) * pTTKa) - (Kr * pNDC80_pTTKa))
   with Kf = kbind s-1.uM-1, Kr = (Kf * KdpNDC80pTTK) s-1
   in chr
37. NDC80:TTK_cis_activation: NDC80_TTKi [chr] <=> NDC80_TTKa [chr]
   rate = ((Kf * NDC80_TTKi) - (Kr * NDC80_TTKa))
   with Kf = kcisTTK s-1, Kr = kppKT s-1
   in chr
38. pNDC80:TTK_cis_activation: pNDC80_TTKi [chr] <=> pNDC80_TTKa [chr]
   rate = ((Kf * pNDC80_TTKi) - (Kr * pNDC80_TTKa))
   with Kf = kcisTTK s-1, Kr = kppKT s-1
   in chr
39. NDC80:pTTK_cis_activation: pNDC80_pTTKi [chr] <=> pNDC80_pTTKa [chr]
   rate = ((Kf * pNDC80_pTTKi) - (Kr * pNDC80_pTTKa))
   with Kf = kcisTTK s-1, Kr = kppKT s-1
   in chr
40. pNDC80:pTTK_cis_activation: pNDC80_pTTKi [chr] <=> pNDC80_pTTKa [chr]
   rate = ((Kf * pNDC80_pTTKi) - (Kr * pNDC80_pTTKa))
   with Kf = kcisTTK s-1, Kr = kppKT s-1
   in chr
41. NDC80:TTK_trans_activation: NDC80_TTKi [chr] <=> NDC80_TTKa [chr]
   modifiers: TTKa [chr], pTTKa [chr], NDC80_pTTKa [chr], pNDC80_TTKa [chr], pNDC80_pTTKa [chr]
   rate = ((Vmax * NDC80_TTKi) / (Km + NDC80_TTKi))
   with Km = KmTTK uM, Vmax = (kcatTTK * (TTKa + pTTKa + NDC80_TTKa + NDC80_pTTKa + pNDC80_TTKa + pNDC80_pTTKa)) uM.s-1
   in chr
42. pNDC80:TTK_trans_activation: pNDC80_TTKi [chr] <=> pNDC80_TTKa [chr]
   modifiers: TTKa [chr], pTTKa [chr], NDC80_TTKa [chr], NDC80_pTTKa [chr], pNDC80_pTTKa [chr]
   rate = ((Vmax * pNDC80_TTKi) / (Km + pNDC80_TTKi))
   with Km = KmTTK uM, Vmax = (kcatTTK * (TTKa + pTTKa + NDC80_TTKa + NDC80_pTTKa + pNDC80_TTKa + pNDC80_pTTKa)) uM.s-1
   in chr
43. NDC80:pTTK_trans_activation: NDC80_pTTKi [chr] <=> NDC80_pTTKa [chr]
   modifiers: TTKa [chr], pTTKa [chr], NDC80_TTKa [chr], pNDC80_TTKa [chr], pNDC80_pTTKa [chr]
   rate = ((Vmax * NDC80_pTTKi) / (Km + NDC80_pTTKi))
   with Km = KmTTK uM, Vmax = (kcatTTK * (TTKa + pTTKa + NDC80_TTKa + NDC80_pTTKa + pNDC80_TTKa + pNDC80_pTTKa)) uM.s-1
   in chr
44. pNDC80:pTTK_trans_activation: pNDC80_pTTKi [chr] <=> pNDC80_pTTKa [chr]
   modifiers: TTKa [chr], pTTKa [chr], NDC80_TTKa [chr], NDC80_pTTKa [chr], pNDC80_TTKa [chr]
   rate = ((Vmax * pNDC80_pTTKi) / (Km + pNDC80_pTTKi))
   with Km = KmTTK uM, Vmax = (kcatTTK * (TTKa + pTTKa + NDC80_TTKa + NDC80_pTTKa + pNDC80_TTKa + pNDC80_pTTKa)) uM.s-1
   in chr
45. KNL1_phos_panTTK: KNL1 [chr] <=> pKNL1 [chr]
   modifiers: TTKa [chr], pTTKa [chr], NDC80_TTKa [chr], NDC80_pTTKa [chr], pNDC80_TTKa [chr], pNDC80_pTTKa [chr]
   rate = ((Vmax * KNL1) / (Km + KNL1))
   with Km = kmTTKsub uM, Vmax = (kcatTTKsub * (TTKa + pTTKa + NDC80_TTKa + NDC80_pTTKa + pNDC80_TTKa + pNDC80_pTTKa)) uM.s-1
   in chr
46. pKNL1_dephos: pKNL1 [chr] => KNL1 [chr]
   rate = ((Kf * pKNL1) - (Kr * KNL1))
   with Kf = kppKT s-1, Kr = 0 s-1
   in chr
47. TTKa_input: (nothing) => TTKa [chr]
   rate = ((kpp * (TTK_ic * TTKa_frac)) * input)
   in chr
48. PLK1a_input: (nothing) => PLK1a [chr]
   rate = ((kpp * (PLK1_ic * PLK1a_frac)) * input)
   in chr
49. TTK_cis_activation: TTKi [chr] <=> TTKa [chr]
   rate = ((Kf * TTKi) - (Kr * TTKa))
   with Kf = kcisTTK s-1, Kr = kpp s-1
   in chr
50. pTTK_cis_activation: pTTKi [chr] <=> pTTKa [chr]
   rate = ((Kf * pTTKi) - (Kr * pTTKa))
   with Kf = kcisTTK s-1, Kr = kpp s-1
   in chr
51. TTKi_output: TTKi [chr] => (nothing)
   rate = ((kpp * (TTK_ic * TTKa_frac)) * output)
   in chr
52. Plk1i_output: PLK1i [chr] => (nothing)
   rate = ((kpp * (PLK1_ic * PLK1a_frac)) * output)
   in chr
53. TTKi_phos_PLK1a: TTKi [chr] <=> pTTKi [chr]
   modifier: PLK1a [chr]
   rate = ((Vmax * TTKi) / (Km + TTKi))
   with Km = KmPLK1 uM, Vmax = (kcatPLK1 * PLK1a) uM.s-1
   in chr
54. TTKa_phos_PLK1a: TTKa [chr] <=> pTTKa [chr]
   modifier: PLK1a [chr]
   rate = ((Vmax * TTKa) / (Km + TTKa))
   with Km = KmPLK1 uM, Vmax = (kcatPLK1 * PLK1a) uM.s-1
   in chr
55. TTK_trans_activation: TTKi [chr] <=> TTKa [chr]
   modifiers: pTTKa [chr], NDC80_TTKa [chr], NDC80_pTTKa [chr], pNDC80_TTKa [chr], pNDC80_pTTKa [chr]
   rate = ((Vmax * TTKi) / (Km + TTKi))
   with Km = KmTTK uM, Vmax = (kcatTTK * (TTKa + pTTKa + NDC80_TTKa + NDC80_pTTKa + pNDC80_TTKa + pNDC80_pTTKa)) uM.s-1
   in chr
56. pTTK_trans_activation: pTTKi [chr] <=> pTTKa [chr]
   modifiers: TTKa [chr], NDC80_TTKa [chr], NDC80_pTTKa [chr], pNDC80_TTKa [chr], pNDC80_pTTKa [chr]
   rate = ((Vmax * pTTKi) / (Km + pTTKi))
   with Km = KmTTK uM, Vmax = (kcatTTK * (TTKa + pTTKa + NDC80_TTKa + NDC80_pTTKa + pNDC80_TTKa + pNDC80_pTTKa)) uM.s-1
   in chr
57. KNL1_phos_PLK1a: KNL1 [chr] <=> pKNL1 [chr]
   modifier: PLK1a [chr]
   rate = ((Vmax * KNL1) / (Km + KNL1))
   with Km = KmPLK1 uM, Vmax = (kcatPLK1 * PLK1a) uM.s-1
   in chr
58. HASPIN_activation_panCPCa: HASPINi [chr] <=> HASPINa [chr]
   modifiers: CPCa [chr], H3_CPCa [chr], pH3_CPCa [chr], SGO1_CPCa [chr], pH2A_SGO1_CPCa [chr]
   rate = ((Vmax * HASPINi) / (Km + HASPINi))
   with Km = KmCPCsub uM, Vmax = (kcatCPCsub * (CPCa + H3_CPCa + pH3_CPCa + SGO1_CPCa + pH2A_SGO1_CPCa)) uM.s-1
   in chr
59. SGO1_CPCi_binding: SGO1 [chr] + CPCi [chr] <=> SGO1_CPCi [chr]
   rate = (((Kf * SGO1) * CPCi) - (Kr * SGO1_CPCi))
   with Kf = kbind s-1.uM-1, Kr = (Kf * KdSgo1) s-1
   in chr
60. SGO1:CPCi_pH2A_binding: SGO1_CPCi [chr] + pH2A [chr] <=> pH2A_SGO1_CPCi [chr]
   rate = (((Kf * SGO1_CPCi) * pH2A) - (Kr * pH2A_SGO1_CPCi))
   with Kf = kbind s-1.uM-1, Kr = (Kf * KdpH2ASgo1) s-1
   in chr
61. SGO1_CPCa_binding: SGO1 [chr] + CPCa [chr] <=> SGO1_CPCa [chr]
   rate = (((Kf * SGO1) * CPCa) - (Kr * SGO1_CPCa))
   with Kf = kbind s-1.uM-1, Kr = (Kf * KdSgo1) s-1
   in chr
62. SGO1:CPCa_pH2A_binding: SGO1_CPCa [chr] + pH2A [chr] <=> pH2A_SGO1_CPCa [chr]
   rate = (((Kf * SGO1_CPCa) * pH2A) - (Kr * pH2A_SGO1_CPCa))
   with Kf = kbind s-1.uM-1, Kr = (Kf * KdpH2ASgo1) s-1
   in chr
63. SGO1:CPC_cis_activation: SGO1_CPCi [chr] <=> SGO1_CPCa [chr]
   rate = ((Kf * SGO1_CPCi) - (Kr * SGO1_CPCa))
   with Kf = kcisCPC s-1, Kr = kppCPC s-1
   in chr
64. SGO1:CPC_trans_activation_panCPCa: SGO1_CPCi [chr] <=> SGO1_CPCa [chr]
   modifiers: CPCa [chr], H3_CPCa [chr], pH3_CPCa [chr], pH2A_SGO1_CPCa [chr]
   rate = ((Vmax * SGO1_CPCi) / (Km + SGO1_CPCi))
   with Km = KmCPC uM, Vmax = (kcatCPC * (CPCa + H3_CPCa + pH3_CPCa + SGO1_CPCa + pH2A_SGO1_CPCa)) uM.s-1
   in chr
65. H3_CPCi_binding: H3 [chr] + CPCi [chr] <=> H3_CPCi [chr]
   rate = (((Kf * H3) * CPCi) - (Kr * H3_CPCi))
   with Kf = kbind s-1.uM-1, Kr = (Kf * KdH3) s-1
   in chr
66. H3:CPC_cis_activation: H3_CPCi [chr] <=> H3_CPCa [chr]
   rate = ((Kf * H3_CPCi) - (Kr * H3_CPCa))
   with Kf = kcisCPC s-1, Kr = kppCPC s-1
   in chr
67. H3:CPC_trans_activation_panCPCa: H3_CPCi [chr] <=> H3_CPCa [chr]
   modifiers: CPCa [chr], pH3_CPCa [chr], SGO1_CPCa [chr], pH2A_SGO1_CPCa [chr]
   rate = ((Vmax * H3_CPCi) / (Km + H3_CPCi))
   with Km = KmCPC uM, Vmax = (kcatCPC * (CPCa + H3_CPCa + pH3_CPCa + SGO1_CPCa + pH2A_SGO1_CPCa)) uM.s-1
   in chr
68. H3_CPCa_binding: H3 [chr] + CPCa [chr] <=> H3_CPCa [chr]
   rate = (((Kf * H3) * CPCa) - (Kr * H3_CPCa))
   with Kf = kbind s-1.uM-1, Kr = (Kf * KdH3) s-1
   in chr
69. NDC80:TTKi_phos_panCPCa: NDC80_TTKi [chr] <=> pNDC80_TTKi [chr]
   modifiers: CPCa [chr], H3_CPCa [chr], pH3_CPCa [chr], SGO1_CPCa [chr], pH2A_SGO1_CPCa [chr]
   rate = ((Vmax * NDC80_TTKi) / (Km + NDC80_TTKi))
   with Km = KmCPCsub uM, Vmax = (kcatCPCsub * (CPCa + H3_CPCa + pH3_CPCa + SGO1_CPCa + pH2A_SGO1_CPCa)) uM.s-1
   in chr
70. NDC80:pTTKi_phos_panCPCa: NDC80_pTTKi [chr] <=> pNDC80_pTTKi [chr]
   modifiers: CPCa [chr], H3_CPCa [chr], pH3_CPCa [chr], SGO1_CPCa [chr], pH2A_SGO1_CPCa [chr]
   rate = ((Vmax * NDC80_pTTKi) / (Km + NDC80_pTTKi))
   with Km = KmCPCsub uM, Vmax = (kcatCPCsub * (CPCa + H3_CPCa + pH3_CPCa + SGO1_CPCa + pH2A_SGO1_CPCa)) uM.s-1
   in chr
71. NDC80:pTTKa_phos_panCPCa: NDC80_pTTKa [chr] <=> pNDC80_pTTKa [chr]
   modifiers: CPCa [chr], H3_CPCa [chr], pH3_CPCa [chr], SGO1_CPCa [chr], pH2A_SGO1_CPCa [chr]
   rate = ((Vmax * NDC80_pTTKa) / (Km + NDC80_pTTKa))
   with Km = KmCPCsub uM, Vmax = (kcatCPCsub * (CPCa + H3_CPCa + pH3_CPCa + SGO1_CPCa + pH2A_SGO1_CPCa)) uM.s-1
   in chr
72. pNDC80:TTKi_dephos: pNDC80_TTKi [chr] => NDC80_TTKi [chr]
   rate = ((Kf * pNDC80_TTKi) - (Kr * NDC80_TTKi))
   with Kf = kppKT s-1, Kr = 0 s-1
   in chr
73. NDC80:TTKi_phosalt_panCPCa: NDC80_TTKi [chr] <=> NDC80_pTTKi [chr]
   modifiers: CPCa [chr], H3_CPCa [chr], pH3_CPCa [chr], SGO1_CPCa [chr], pH2A_SGO1_CPCa [chr]
   rate = ((Vmax * NDC80_TTKi) / (Km + NDC80_TTKi))
   with Km = KmCPCsub uM, Vmax = (kcatCPCsub * (CPCa + H3_CPCa + pH3_CPCa + SGO1_CPCa + pH2A_SGO1_CPCa)) uM.s-1
   in chr
74. NDC80:pTTKi_dephos: NDC80_pTTKi [chr] => NDC80_TTKi [chr]
   rate = ((Kf * NDC80_pTTKi) - (Kr * NDC80_TTKi))
   with Kf = kppKT s-1, Kr = 0 s-1
   in chr
75. NDC80:TTKi_phos_PLK1a: NDC80_TTKi [chr] <=> NDC80_pTTKi [chr]
   modifier: PLK1a [chr]
   rate = ((Vmax * NDC80_TTKi) / (Km + NDC80_TTKi))
   with Km = KmPLK1 uM, Vmax = (kcatPLK1 * PLK1a) uM.s-1
   in chr
76. pNDC80:pTTKi_dephos: pNDC80_pTTKi [chr] => NDC80_pTTKi [chr]
   rate = ((Kf * pNDC80_pTTKi) - (Kr * NDC80_pTTKi))
   with Kf = kppKT s-1, Kr = 0 s-1
   in chr
77. pNDC80:pTTKi_dephosalt: pNDC80_pTTKi [chr] => pNDC80_TTKi [chr]
   rate = ((Kf * pNDC80_pTTKi) - (Kr * pNDC80_TTKi))
   with Kf = kppKT s-1, Kr = 0 s-1
   in chr
78. pNDC80:TTKa_dephos: pNDC80_TTKa [chr] => NDC80_TTKa [chr]
   rate = ((Kf * pNDC80_TTKa) - (Kr * NDC80_TTKa))
   with Kf = kppKT s-1, Kr = 0 s-1
   in chr
79. NDC80:TTKa_phosalt_panCPCa: NDC80_TTKa [chr] <=> NDC80_pTTKa [chr]
   modifiers: CPCa [chr], H3_CPCa [chr], pH3_CPCa [chr], SGO1_CPCa [chr], pH2A_SGO1_CPCa [chr]
   rate = ((Vmax * NDC80_TTKa) / (Km + NDC80_TTKa))
   with Km = KmCPCsub uM, Vmax = (kcatCPCsub * (CPCa + H3_CPCa + pH3_CPCa + SGO1_CPCa + pH2A_SGO1_CPCa)) uM.s-1
   in chr
80. NDC80:pTTKa_dephos: NDC80_pTTKa [chr] => NDC80_TTKa [chr]
   rate = ((Kf * NDC80_pTTKa) - (Kr * NDC80_TTKa))
   with Kf = kppKT s-1, Kr = 0 s-1
   in chr
81. NDC80:TTKa_phos_PLK1a: NDC80_TTKa [chr] <=> NDC80_pTTKa [chr]
   modifier: PLK1a [chr]
   rate = ((Vmax * NDC80_TTKa) / (Km + NDC80_TTKa))
   with Km = KmPLK1 uM, Vmax = (kcatPLK1 * PLK1a) uM.s-1
   in chr
82. pNDC80:pTTKa_dephos: pNDC80_pTTKa [chr] => NDC80_pTTKa [chr]
   rate = ((Kf * pNDC80_pTTKa) - (Kr * NDC80_pTTKa))
   with Kf = kppKT s-1, Kr = 0 s-1
   in chr
83. pNDC80:pTTKa_dephosalt: pNDC80_pTTKa [chr] => pNDC80_TTKa [chr]
   rate = ((Kf * pNDC80_pTTKa) - (Kr * pNDC80_TTKa))
   with Kf = kppKT s-1, Kr = 0 s-1
   in chr
84. pNDC80:TTKa_phos_panCPCa: pNDC80_TTKa [chr] <=> pNDC80_pTTKa [chr]
   modifiers: CPCa [chr], H3_CPCa [chr], pH3_CPCa [chr], SGO1_CPCa [chr], pH2A_SGO1_CPCa [chr]
   rate = ((Vmax * pNDC80_TTKa) / (Km + pNDC80_TTKa))
   with Km = KmCPCsub uM, Vmax = (kcatCPCsub * (CPCa + H3_CPCa + pH3_CPCa + SGO1_CPCa + pH2A_SGO1_CPCa)) uM.s-1
   in chr
85. pNDC80:TTKa_phos_PLK1a: pNDC80_TTKa [chr] <=> pNDC80_pTTKa [chr]
   modifier: PLK1a [chr]
   rate = ((Vmax * pNDC80_TTKa) / (Km + pNDC80_TTKa))
   with Km = KmPLK1 uM, Vmax = (kcatPLK1 * PLK1a) uM.s-1
   in chr
86. pNDC80:TTKi_phos_panCPCa: pNDC80_TTKi [chr] <=> pNDC80_pTTKi [chr]
   modifiers: CPCa [chr], H3_CPCa [chr], pH3_CPCa [chr], SGO1_CPCa [chr], pH2A_SGO1_CPCa [chr]
   rate = ((Vmax * pNDC80_TTKi) / (Km + pNDC80_TTKi))
   with Km = KmCPCsub uM, Vmax = (kcatCPCsub * (CPCa + H3_CPCa + pH3_CPCa + SGO1_CPCa + pH2A_SGO1_CPCa)) uM.s-1
   in chr
87. pNDC80:TTKi_phos_PLK1a: pNDC80_TTKi [chr] <=> pNDC80_pTTKi [chr]
   modifier: PLK1a [chr]
   rate = ((Vmax * pNDC80_TTKi) / (Km + pNDC80_TTKi))
   with Km = KmPLK1 uM, Vmax = (kcatPLK1 * PLK1a) uM.s-1
   in chr
88. NDC80:TTKa_phos_panCPCa: NDC80_TTKa [chr] => pNDC80_TTKa [chr]
   modifiers: CPCa [chr], H3_CPCa [chr], pH3_CPCa [chr], SGO1_CPCa [chr], pH2A_SGO1_CPCa [chr]
   rate = ((Vmax * NDC80_TTKa) / (Km + NDC80_TTKa))
   with Km = KmCPCsub uM, Vmax = (kcatCPCsub * (CPCa + H3_CPCa + pH3_CPCa + SGO1_CPCa + pH2A_SGO1_CPCa)) uM.s-1
   in chr
89. H3S10rep_phos_panCPCa: H3S10rep [chr] <=> pH3S10rep [chr]
   modifiers: CPCa [chr], H3_CPCa [chr], pH3_CPCa [chr], SGO1_CPCa [chr], pH2A_SGO1_CPCa [chr]
   rate = ((Vmax * H3S10rep) / (Km + H3S10rep))
   with Km = KmCPCsub uM, Vmax = (kcatCPCsub * (CPCa + H3_CPCa + pH3_CPCa + SGO1_CPCa + pH2A_SGO1_CPCa)) uM.s-1
   in chr
90. pH3S10rep_dephos: pH3S10rep [chr] => H3S10rep [chr]
   rate = ((Kf * pH3S10rep) - (Kr * H3S10rep))
   with Kf = kpp s-1, Kr = 0 s-1
   in chr
91. NDC80rep_phos_panCPCa: NDC80rep [chr] <=> pNDC80rep [chr]
   modifiers: CPCa [chr], H3_CPCa [chr], pH3_CPCa [chr], SGO1_CPCa [chr], pH2A_SGO1_CPCa [chr]
   rate = ((Vmax * NDC80rep) / (Km + NDC80rep))
   with Km = KmCPCsub uM, Vmax = (kcatCPCsub * (CPCa + H3_CPCa + pH3_CPCa + SGO1_CPCa + pH2A_SGO1_CPCa)) uM.s-1
   in chr
92. pNDC80rep_dephos: pNDC80rep [chr] => NDC80rep [chr]
   rate = ((Kf * pNDC80rep) - (Kr * NDC80rep))
   with Kf = kppKT s-1, Kr = 0 s-1
   in chr

Parameters
kpp = 0.01 s-1; HASPIN_ic = (((HASPIN_copiespc * chrN_scaling) / avogadrosnumber) * (mol2umol / (has_vol * cum2liter))) uM; Dimmob = 0 um2.s-1; Dcyt = 10 um2.s-1; PLK1_ic = (((PLK1_copiespc * chrN_scaling) / avogadrosnumber) * (mol2umol / (cyt_vol * cum2liter))) uM; PLK1a_frac = 0.1; kcatCPC = 0.013 s-1; KmCPC = 97 uM; kin_y1 = ((chrH * 0.5) - (kinH * 0.5)) um; chrH = 3.6 um; chrW = 1.3 um; kinH = 0.3 um
kinW = 0.075 um; Histone_ic = (max_nucleosome * 2.0 * nucleosome_acces * condensation_state) uM; kin_y2 = ((chrH * 0.5) + (kinH * 0.5)) um; L_kin_x2 = (x_mid - (KK_disSim / 2.0)) um; x_mid = (chrW / 2.0) um; KK_disRef = 0.575 um; R_kin_x1 = (x_mid + (KK_disSim / 2.0)) um; L_kin_x1 = (x_mid - (KK_disSim / 2.0) - kinW) um; R_kin_x2 = (x_mid + (KK_disSim / 2.0) + kinW) um; Histone_densadj = (KK_disRef / KK_disSim); Dslow = (Dapp * alpha * ((t + t_step) ^ (alpha - 1.0))) um2.s-1; hasW = 0.1 um
hasH = chrH um; KK_disSim = 0.575 um; kbind = 0.2 uM-1.s-1; kppKT = 0.01 s-1; KNL1_ic = ((KNL1_copiespc / avogadrosnumber) * (mol2umol / (chr_number * kin_vol * cum2liter))) uM; SGO1_ic = (((SGO1_copiespc * chrN_scaling) / avogadrosnumber) * (mol2umol / (cyt_vol * cum2liter))) uM; KdpH3 = 0.09 uM; CPCi_ic = (((CPC_copiespc * chrN_scaling) / avogadrosnumber) * (mol2umol / (cyt_vol * cum2liter))) uM; kcisCPC = 1.1e-07 s-1; PLK1i_frac = (1.0 - PLK1a_frac); TTK_ic = (((TTK_copiespc * chrN_scaling) / avogadrosnumber) * (mol2umol / (cyt_vol * cum2liter))) uM; NDC80_ic = ((NDC80_copiespc / avogadrosnumber) * (mol2umol / (chr_number * kin_vol * cum2liter))) uM
KdpNDC80TTK = 8.7 uM; phiNdc80 = 10; KdpNDC80pTTK = 0.21 uM; kcisTTK = 5e-05 s-1; kcatTTK = 1.5833 s-1; KmTTK = 54 uM; TTKa_frac = 0.1; TTKi_frac = (1.0 - TTKa_frac); KdSgo1 = 0.0528 uM; input = 1; output = 1; chr_number = 46
vcell_depth = 1 um; kcatPLK1 = 12 s-1; KmPLK1 = 79 uM; BUB1_ic = (((BUB1_copiespc * chrN_scaling) / avogadrosnumber) * (mol2umol / (cyt_vol * cum2liter))) uM; KdpH2ASgo1 = 0.1 uM; Ndc80_availability = 1; KdH3 = 0.38 uM; t_step = 10 s; alpha = 0.5; Dapp = 0.001 um2; Km_app = 10.4 uM; ki = (((Km_app * kbind) - kcatH2A) / kbind) uM
kcatH2A = 1.71 s-1; I_arms = 0.5; I_cent = 0; Havail_arms = (1.0 - I_arms); Havail_cent = (1.0 - I_cent); chr_vol = (3.1416 * ((chrW / 4.0) ^ 2.0) * chrH) um3; voxelL = 0.5 um; avogadrosnumber = 6.02214e+23 mol-1; mol2umol = 1e+06; cum2liter = 1e-15; CPC_copiespc = 399013; NDC80_copiespc = 292919
kinL = voxelL um; kin_vol = (kinH * (kinW * 2.0) * kinL) um3; KNL1_copiespc = 146459; BUB1_copiespc = 325994; SGO1_copiespc = 476121; TTK_copiespc = 149153; HASPIN_copiespc = 105676; hasL = voxelL um; has_vol = (hasH * hasW * hasL) um3; PLK1_copiespc = 1.30507e+06; max_nucleosome = 400 uM; nucleosome_acces = 0.15
L_has_x3 = (x_mid - (hasW / 2.0)) um; R_has_x4 = (x_mid + (hasW / 2.0)) um; kcatH3 = 0.467 s-1; condensation_state = 1; chrN_scaling = 0.0105989; cyt_vol = ((chrW * voxelL * chrH) - chr_vol) um3; CPCi_init_perc = 0.5; kcatCPCsub = 0.7 s-1; KmCPCsub = 22 uM; kppCPC = 0.0008 s-1; kcatTTKsub = 0.0342 s-1; kmTTKsub = 19.2 uM